One subsystem of Escherichia_coli_MG1655_HMOs (BioModels MODEL2405300001), a genome-scale metabolic model of Escherichia coli: 1 reaction and 1 gene.
The model assigns no subsystems; reactions are grouped by the KEGG pathway of their KEGG reaction, so a group may be only a fragment of its pathway.

reaction | equation | compartment | EC | gene rule | PMID
3-hydroxyadipyl-CoA dehydrogenase (NAD+) | (3S)-3-Hydroxyadipyl-CoA + NAD+ <=> H+ + NADH + 3-Oxoadipyl-CoA | cytosol | 1.1.1.157, 1.1.1.35 | NP_415913.1 | -

Subsystem: Caprolactam degradation